Pattern recognition receptor TLR4 on the cell membrane activates the IRAK1/4‐TRAF6 signaling cascade via the adaptor MyD88, ultimately triggering MAPK phosphorylation and nuclear translocation of NF‐KB
Dualistic Roles of High Mobility Group Box 1 in Cancer and Inflammation. Wen Zeng, et al. Cancer Med. 2025 Dec;14(23). PMC12682395, F6

The pattern recognition receptor TLR4 on the cell membrane activates the IRAK1/4‐TRAF6 signaling cascade via the adaptor MyD88, ultimately triggering MAPK phosphorylation and nuclear translocation of NF‐κB. Concurrently, extracellular HMGB1 binding to RAGE stimulates CXCL12‐CXCR4 interaction through activation of the PI3K/Akt pathway, thereby enhancing cellular recruitment within inflammatory microenvironments. Notably, HMGB1 further establishes a positive feedback loop by activating the NLRP3 inflammasome, which mediates caspase‐1‐dependent maturation and release of IL‐1β (created with BioGDP.com)

Possible Homo sapiens genes, matched automatically to the figure's text: IRAK4, IRAK1, TLR4, TRAF6, MYD88, HMGB1, CXCL12, CXCR4, NLRP3
